ModelSEED biochemistry: EC 3.5.4 (part 2 of 2)

116 reactions.

rxn32567 | dCTP deaminase | H2O + H+ + dCTP <=> NH3 + dUTP | EC 3.5.4.13; dG'0 -6.0 +/- 0.7 kcal/mol (eQuilibrator); KEGG R02325; MetaCyc DCTP-DEAM-RXN; BiGG DCD1_2, DCTPD; Rhea 22680, 22681, 22682, 22683; also called 5-methyl-dCTP deaminase; Deoxycytidylate deaminase; dCTP aminohydrolase; dCTPdeaminase; obsolete duplicate of rxn01672, rxn30006, rxn32477, rxn32478, rxn32481
rxn01800 | Deoxycytidine aminohydrolase | H2O + H+ + Deoxycytidine => NH3 + Deoxyuridine | EC 3.5.4.14, 3.5.4.5; dG'0 -4.6 +/- 0.6 kcal/mol (eQuilibrator); KEGG R02485; MetaCyc CYTIDEAM-RXN; BiGG CDD1_2, DCYTD; Rhea 13433, 13434, 13435, 13436; also called Cytidine aminohydrolase; Cytidine deaminase; Cytosine nucleoside deaminase; deoxycytidine deaminase
rxn30007 | deoxycytidine deaminase | H2O + H+ + Deoxycytidine => NH3 + Deoxyuridine | EC 3.5.4.14, 3.5.4.5; dG'0 -4.6 +/- 0.6 kcal/mol (eQuilibrator); KEGG R02485; MetaCyc CYTIDEAM-RXN; BiGG CDD1_2, DCYTD; Rhea 13433, 13434, 13435, 13436; also called Cytidine aminohydrolase; Cytidine deaminase; Cytosine nucleoside deaminase; Deoxycytidine aminohydrolase; obsolete duplicate of rxn01800
rxn01547 | Guanosine aminohydrolase | H2O + H+ + Guanosine => NH3 + Xanthosine | EC 3.5.4.15; KEGG R02145; MetaCyc GUANOSINE-DEAMINASE-RXN; Rhea 12861, 12862, 12863, 12864; also called guanosine aminase; guanosine deaminase
rxn00299 | GTP 7,8-8,9-dihydrolase | H2O + GTP => Formate + H+ + 7,8-Dihydroneopterin 3'-triphosphate | EC 3.5.4.16; KEGG R00424; MetaCyc GTP-CYCLOHYDRO-I-RXN; BiGG FOL2, GTPCI; Rhea 17473, 17474, 17475, 17476; also called GTP 8-formylhydrolase; GTP cyclohydrolase; GTP cyclohydrolase I; GTPcyclohydrolaseI
rxn00302 | GTP 8,9-hydrolase | H2O + GTP <=> Formamidopyrimidine nucleoside triphosphate | EC 3.5.4.16; dG'0 1.4 +/- 0.0 kcal/mol (openTECR); KEGG R00428
rxn03174 | 2-Amino-4-hydroxy-6-(erythro-1,2,3-trihydroxypropyl) dihydropteridine triphosphate hydrolase | 2,5-Diamino-6-(5'-triphosphoryl-3',4'-trihydroxy-2'-oxopentyl)- amino-4-oxopyrimidine => H2O + 7,8-Dihydroneopterin 3'-triphosphate | EC 3.5.4.16; KEGG R04639; also called 2-Amino-4-hydroxy-6-(erythro-1,2,3-trihydroxypropyl); dihydropteridine triphosphate 7,8-8,9-dihydrolase
rxn03419 | formamidopyrimidine nucleoside triphosphate amidohydrolase | H2O + Formamidopyrimidine nucleoside triphosphate <=> Formate + H+ + 2,5-Diaminopyrimidine nucleoside triphosphate | EC 3.5.4.16; KEGG R05046; also called Formamidopyrimidine nucleoside triphosphate 7,8-8,9-dihydrolase
rxn03421 | 2,5-Diaminopyrimidine nucleoside triphosphate mutase | 2,5-Diaminopyrimidine nucleoside triphosphate <=> 2,5-Diamino-6-(5'-triphosphoryl-3',4'-trihydroxy-2'-oxopentyl)- amino-4-oxopyrimidine | EC 3.5.4.16; dG'0 -1.6 +/- 0.3 kcal/mol (eQuilibrator); KEGG R05048
rxn33969 | GTP Cyclohydrolase I | Formate + Dihydroneopterin phosphate => H2O + GTP | EC 3.5.4.16; not balanced as written (MI:H:-1/O:-6/P:-2|CI:1)
rxn00093 | ADP aminohydrolase | H2O + ADP + H+ => NH3 + IDP | EC 3.5.4.17, 3.5.4.7; dG'0 -6.0 +/- 1.8 kcal/mol (dGPredictor); KEGG R00123; MetaCyc ADP-DEAMINASE-RXN; Rhea 12741, 12742, 12743, 12744; also called ADP deaminase; adenosine diphosphate deaminase; adenosinepyrophosphate deaminase
rxn00130 | AMP aminohydrolase | H2O + AMP + H+ => NH3 + IMP | EC 3.5.4.17, 3.5.4.6; dG'0 -6.6 +/- 0.5 kcal/mol (eQuilibrator); KEGG R00181; MetaCyc ADENOSINE-PHOSPHATE-DEAMINASE-RXN, AMP-DEAMINASE-RXN; BiGG AMD1_1, AMPDA; Rhea 14777, 14778, 14779, 14780; also called AMP deaminase; Adenosine monophosphate deaminase; adenine nucleotide deaminase; adenosine (phosphate) deaminase
rxn30350 | Adenosine monophosphate deaminase | H2O + AMP + H+ => NH3 + IMP | EC 3.5.4.17, 3.5.4.6; dG'0 -6.6 +/- 0.5 kcal/mol (eQuilibrator); KEGG R00181; MetaCyc ADENOSINE-PHOSPHATE-DEAMINASE-RXN, AMP-DEAMINASE-RXN; BiGG AMD1_1, AMPDA; Rhea 14777, 14778, 14779, 14780; also called AMP aminohydrolase; AMP deaminase; adenine nucleotide deaminase; adenosine (phosphate) deaminase; obsolete duplicate of rxn00130, rxn30610, rxn32247, rxn32251
rxn30610 | AMP-DEAMINASE-RXN | H2O + AMP + H+ => NH3 + IMP | EC 3.5.4.17, 3.5.4.6; dG'0 -6.6 +/- 0.5 kcal/mol (eQuilibrator); KEGG R00181; MetaCyc ADENOSINE-PHOSPHATE-DEAMINASE-RXN, AMP-DEAMINASE-RXN; BiGG AMD1_1, AMPDA; Rhea 14777, 14778, 14779, 14780; also called AMP aminohydrolase; AMP deaminase; Adenosine monophosphate deaminase; adenine nucleotide deaminase; obsolete duplicate of rxn00130, rxn30350, rxn32247, rxn32251
rxn32247 | AMP deaminase | H2O + AMP + H+ => NH3 + IMP | EC 3.5.4.17, 3.5.4.6; dG'0 -6.6 +/- 0.5 kcal/mol (eQuilibrator); KEGG R00181; MetaCyc ADENOSINE-PHOSPHATE-DEAMINASE-RXN, AMP-DEAMINASE-RXN; BiGG AMD1_1, AMPDA; Rhea 14777, 14778, 14779, 14780; also called AMP aminohydrolase; Adenosine monophosphate deaminase; adenine nucleotide deaminase; adenosine (phosphate) deaminase; obsolete duplicate of rxn00130, rxn30350, rxn30610, rxn32251
rxn32251 | AMP deaminase | H2O + AMP + H+ => NH3 + IMP | EC 3.5.4.17, 3.5.4.6; dG'0 -6.6 +/- 0.5 kcal/mol (eQuilibrator); KEGG R00181; MetaCyc ADENOSINE-PHOSPHATE-DEAMINASE-RXN, AMP-DEAMINASE-RXN; BiGG AMD1_1, AMPDA; Rhea 14777, 14778, 14779, 14780; also called AMP aminohydrolase; Adenosine monophosphate deaminase; adenine nucleotide deaminase; adenosine (phosphate) deaminase; obsolete duplicate of rxn00130, rxn30350, rxn30610, rxn32247
rxn00064 | ATP aminohydrolase | H2O + ATP + H+ => NH3 + ITP | EC 3.5.4.18; dG'0 -6.3 +/- 1.8 kcal/mol (dGPredictor); KEGG R00088; MetaCyc ATP-DEAMINASE-RXN; BiGG ATPHs; Rhea 13037, 13038, 13039, 13040; also called ATP amine hydrolysis (spontaneous); ATP deaminase; adenosine triphosphate deaminase
rxn29995 | ATP amine hydrolysis (spontaneous) | H2O + ATP + H+ => NH3 + ITP | EC 3.5.4.18; dG'0 -6.3 +/- 1.8 kcal/mol (dGPredictor); KEGG R00088; MetaCyc ATP-DEAMINASE-RXN; BiGG ATPHs; Rhea 13037, 13038, 13039, 13040; also called ATP aminohydrolase; ATP deaminase; adenosine triphosphate deaminase; obsolete duplicate of rxn00064
rxn02835 | 1-(5-phospho-D-ribosyl)-AMP 1,6-hydrolase | H2O + Phosphoribosyl-AMP <=> phosphoribosylformiminoaicar-phosphate | EC 3.5.4.19; KEGG R04037; MetaCyc HISTCYCLOHYD-RXN; BiGG HIS4_2, PRAMPC; Rhea 20049, 20050, 20051, 20052; also called PRAMP-cyclohydrolase; phosphoribosyl-AMP cyclohydrolase; phosphoribosyladenosine monophosphate cyclohydrolase
rxn19893 | phosphoribosyladenosine monophosphate cyclohydrolase | H2O + Phosphoribosyl-AMP <=> phosphoribosylformiminoaicar-phosphate | EC 3.5.4.19; KEGG R04037; MetaCyc HISTCYCLOHYD-RXN; BiGG HIS4_2, PRAMPC; Rhea 20049, 20050, 20051, 20052; also called 1-(5-phospho-D-ribosyl)-AMP 1,6-hydrolase; PRAMP-cyclohydrolase; phosphoribosyl-AMP cyclohydrolase; obsolete duplicate of rxn02835, rxn30697
rxn30697 | HISTCYCLOHYD-RXN | H2O + Phosphoribosyl-AMP <=> phosphoribosylformiminoaicar-phosphate | EC 3.5.4.19; KEGG R04037; MetaCyc HISTCYCLOHYD-RXN; BiGG HIS4_2, PRAMPC; Rhea 20049, 20050, 20051, 20052; also called 1-(5-phospho-D-ribosyl)-AMP 1,6-hydrolase; PRAMP-cyclohydrolase; phosphoribosyl-AMP cyclohydrolase; phosphoribosyladenosine monophosphate cyclohydrolase; obsolete duplicate of rxn02835, rxn19893
rxn03176 | 1-(4-Amino-2-methylpyrimid-5-ylmethyl)-3-(beta-hydroxyethyl)-2-methylpyridinium-bromide aminohydrolase | H2O + H+ + 1-(4-Amino-2-methylpyrimid-5-ylmethyl)-3-(beta-hydroxyethyl)-2- methylpyridinium bromide => NH3 + 1-(4-Hydroxy-2-methylpyrimid-5-ylmethyl)-3-(beta-hydroxyethyl)-2- methylpyridinium bromide | EC 3.5.4.20; dG'0 -3.5 +/- 0.5 kcal/mol (eQuilibrator); KEGG R04641; MetaCyc PYRITHIAMIN-DEAMINASE-RXN; also called 1-(4-Amino-2-methylpyrimid-5-ylmethyl)-3-(beta-hydroxyethyl)-2-; methylpyridinium-bromide aminohydrolase; pyrithiamine deaminase
rxn47772 | unnamed reaction | H2O + H+ + 1-(4-amino-2-methylpyrimid-5-ylmethyl)-3-(beta-hydroxyethyl)-2-methylpyridinium => NH3 + 1-(4-hydroxy-2-methylpyrimid-5-ylmethyl)-3-(beta-hydroxyethyl)-2-methylpyridinium | EC 3.5.4.20; dG'0 -3.5 +/- 0.5 kcal/mol (eQuilibrator); MetaCyc PYRITHIAMIN-DEAMINASE-RXN; Rhea 14537, 14538, 14539, 14540
rxn01635 | 1-Pyrroline-4-hydroxy-2-carboxylate aminohydrolase (decyclizing) | H2O + H+ + 1-Pyrroline-4-hydroxy-2-carboxylate <=> NH3 + 2,5-Dioxopentanoate | EC 3.5.4.22; KEGG R02280; MetaCyc 3.5.4.22-RXN; Rhea 10560, 10561, 10562, 10563; also called 1-pyrroline-4-hydroxy-2-carboxylate deaminase; HPC deaminase
rxn02694 | Blasticidin-S aminohydrolase | H2O + H+ + Blasticidin S => NH3 + Deaminohydroxyblasticidin S | EC 3.5.4.23; dG'0 -4.6 +/- 0.6 kcal/mol (eQuilibrator); KEGG R03800; MetaCyc BLASTICIDIN-S-DEAMINASE-RXN; Rhea 10148, 10149, 10150, 10151; also called blasticidin-S deaminase
rxn19239 | blasticidin-S deaminase | H2O + H+ + Blasticidin S => NH3 + Deaminohydroxyblasticidin S | EC 3.5.4.23; dG'0 -4.6 +/- 0.6 kcal/mol (eQuilibrator); KEGG R03800; MetaCyc BLASTICIDIN-S-DEAMINASE-RXN; Rhea 10148, 10149, 10150, 10151; also called Blasticidin-S aminohydrolase; blasticidin-S aminohydrolase; obsolete duplicate of rxn02694
rxn47111 | unnamed reaction | H2O + H+ + Blasticidin S => NH3 | EC 3.5.4.23; MetaCyc BLASTICIDIN-S-DEAMINASE-RXN; not balanced as written (MI:C:-17/H:-26/N:-7/O:-6|CI:-1)
rxn02131 | Sepiapterin aminohydrolase | H2O + Sepiapterin => NH3 + Xanthopterin-B2 | EC 3.5.4.24; KEGG R02974; MetaCyc SEPIAPTERIN-DEAMINASE-RXN; also called sepiapterin deaminase
rxn00300 | GTP 7,8-8,9-dihydrolase (diphosphate-forming) | 3 H2O + GTP => PPi + Formate + 2 H+ + 2,5-Diamino-6-(5'-phosphoribosylamino)-4-pyrimidineone | EC 3.5.4.25; KEGG R00425; MetaCyc GTP-CYCLOHYDRO-II-RXN; BiGG GTPCII2, RIB1; also called GTP cyclohydrolase II; GTP cyclohydrolase II (25drapp); GTP cyclohydrolase-2; GTP-8-formylhydrolase
rxn32287 | GTP-CYCLOHYDRO-II-RXN.d | 3 H2O + GTP => PPi + Formate + 2 H+ + 2,5-Diamino-6-(5'-phosphoribosylamino)-4-pyrimidineone | EC 3.5.4.25; KEGG R00425; MetaCyc GTP-CYCLOHYDRO-II-RXN; BiGG GTPCII2, RIB1; also called GTP 7,8-8,9-dihydrolase (diphosphate-forming); GTP cyclohydrolase II; GTP cyclohydrolase II (25drapp); GTP cyclohydrolase-2; obsolete duplicate of rxn00300
rxn02475 | 2,5-Diamino-6-hydroxy-4-(5-phosphoribosylamino)-pyrimidine 2-aminohydrolase | H2O + H+ + 2,5-Diamino-6-(5'-phosphoribosylamino)-4-pyrimidineone => NH3 + 5-Amino-6--5-phosphoribosylaminouracil | EC 3.5.4.26; KEGG R03459; MetaCyc RIBOFLAVINSYNDEAM-RXN; BiGG DHPPDA, DHPPDA2, RIB7_1; Rhea 21868, 21869, 21870, 21871; also called 2,5-diamino-6-hydroxy-4-(5-phospho-D-ribosylamino)pyrimidine 2-aminohydrolase; 2,5-diamino-6-hydroxy-4-(5-phosphoribosylamino)pyrimidine 2-aminohydrolase; 2-aminohydrolase; 5-amino-6-(5-phosphoribosylamino)uracil reductase
rxn30012 | diaminohydroxyphosphoribosylaminopryrimidine deaminase (25drapp) | H2O + H+ + 2,5-Diamino-6-(5'-phosphoribosylamino)-4-pyrimidineone => NH3 + 5-Amino-6--5-phosphoribosylaminouracil | EC 3.5.4.26; KEGG R03459; MetaCyc RIBOFLAVINSYNDEAM-RXN; BiGG DHPPDA, DHPPDA2, RIB7_1; Rhea 21868, 21869, 21870, 21871; also called 2,5-Diamino-6-hydroxy-4-(5-phosphoribosylamino)-pyrimidine 2-aminohydrolase; 2,5-diamino-6-hydroxy-4-(5-phospho-D-ribosylamino)pyrimidine 2-aminohydrolase; 2,5-diamino-6-hydroxy-4-(5-phosphoribosylamino)pyrimidine 2-aminohydrolase; 2-aminohydrolase; obsolete duplicate of rxn02475, rxn30764, rxn32932, rxn35473
rxn30764 | RIBOFLAVINSYNDEAM-RXN | H2O + H+ + 2,5-Diamino-6-(5'-phosphoribosylamino)-4-pyrimidineone => NH3 + 5-Amino-6--5-phosphoribosylaminouracil | EC 3.5.4.26; KEGG R03459; MetaCyc RIBOFLAVINSYNDEAM-RXN; BiGG DHPPDA, DHPPDA2, RIB7_1; Rhea 21868, 21869, 21870, 21871; also called 2,5-Diamino-6-hydroxy-4-(5-phosphoribosylamino)-pyrimidine 2-aminohydrolase; 2,5-diamino-6-hydroxy-4-(5-phospho-D-ribosylamino)pyrimidine 2-aminohydrolase; 2,5-diamino-6-hydroxy-4-(5-phosphoribosylamino)pyrimidine 2-aminohydrolase; 2-aminohydrolase; obsolete duplicate of rxn02475, rxn30012, rxn32932, rxn35473
rxn32932 | 2,5-diamino-6-hydroxy-4-(5-phosphoribosylamino)pyrimidine 2-aminohydrolase | H2O + H+ + 2,5-Diamino-6-(5'-phosphoribosylamino)-4-pyrimidineone => NH3 + 5-Amino-6--5-phosphoribosylaminouracil | EC 3.5.4.26; KEGG R03459; MetaCyc RIBOFLAVINSYNDEAM-RXN; BiGG DHPPDA, DHPPDA2, RIB7_1; Rhea 21868, 21869, 21870, 21871; also called 2,5-Diamino-6-hydroxy-4-(5-phosphoribosylamino)-pyrimidine 2-aminohydrolase; 2,5-diamino-6-hydroxy-4-(5-phospho-D-ribosylamino)pyrimidine 2-aminohydrolase; 2-aminohydrolase; 5-amino-6-(5-phosphoribosylamino)uracil reductase; obsolete duplicate of rxn02475, rxn30012, rxn30764, rxn35473
rxn35473 | 2,5-Diamino-6-hydroxy-4-(5-phosphoribosylamino)-pyrimidine 2-aminohydrolase | H2O + H+ + 2,5-Diamino-6-(5'-phosphoribosylamino)-4-pyrimidineone => NH3 + 5-Amino-6--5-phosphoribosylaminouracil | EC 3.5.4.26; KEGG R03459; MetaCyc RIBOFLAVINSYNDEAM-RXN; BiGG DHPPDA, DHPPDA2, RIB7_1; Rhea 21868, 21869, 21870, 21871; also called 2,5-diamino-6-hydroxy-4-(5-phospho-D-ribosylamino)pyrimidine 2-aminohydrolase; 2,5-diamino-6-hydroxy-4-(5-phosphoribosylamino)pyrimidine 2-aminohydrolase; 2-aminohydrolase; 5-amino-6-(5-phosphoribosylamino)uracil reductase; obsolete duplicate of rxn02475, rxn30012, rxn30764, rxn32932
rxn02480 | 5,10-Methenyltetrahydromethanopterin 10-hydrolase (decyclizing) | H2O + 5,10-Methenyltetrahydromethanopterin <=> H+ + 5-Formyl-H4MPT | EC 3.5.4.27; KEGG R03464; MetaCyc 3.5.4.27-RXN; also called 5,10-methenyltetrahydromethanopterin cyclohydrolase; N5,N10-methenyltetrahydromethanopterin cyclohydrolase; methenyl-H4MPT cyclohydrolase; methenyltetrahydromethanopterin cyclohydrolase
rxn37980 | 3.5.4.27-RXN.e | H2O + 5,10-Methenyltetrahydromethanopterin <=> H+ + 5-Formyl-H4MPT | EC 3.5.4.27; KEGG R03464; MetaCyc 3.5.4.27-RXN; also called 5,10-Methenyltetrahydromethanopterin 10-hydrolase (decyclizing); 5,10-methenyltetrahydromethanopterin 10-hydrolase (decyclizing); 5,10-methenyltetrahydromethanopterin cyclohydrolase; N5,N10-methenyltetrahydromethanopterin cyclohydrolase; obsolete duplicate of rxn02480
rxn00142 | S-Adenosyl-L-homocysteine aminohydrolase | H2O + S-Adenosyl-homocysteine + H+ => NH3 + S-Inosyl-L-homocysteine | EC 3.5.4.28; dG'0 -4.0 +/- 1.5 kcal/mol (dGPredictor); KEGG R00193; MetaCyc S-ADENOSYLHOMOCYSTEINE-DEAMINASE-RXN; Rhea 20716, 20717, 20718, 20719; also called S-adenosylhomocysteine deaminase; adenosylhomocysteine deaminase
rxn05058 | GTP 8,9-hydrolase (phosphate-forming) | 3 H2O + GTP => 2 Phosphate + 2 H+ + 2-Amino-5-formylamino-6-(5-phosphoribosylamino)pyrimidin-4(3H)-one | EC 3.5.4.29; KEGG R07306; MetaCyc RXN-10055; Rhea 22468, 22469, 22470, 22471; also called GTP cyclohydrolase IIa
rxn05059 | dCTP aminohydrolase (dUMP-forming) | 2 H2O + dCTP => PPi + NH3 + dUMP | EC 3.5.4.30; KEGG R07307; MetaCyc 3.5.4.30-RXN; Rhea 19205, 19206, 19207, 19208; also called dCTP deaminase (dUMP-forming)
rxn16503 | S-methyl-5'-thioadenosine amidohydrolase | H2O + H+ + 5-Methylthioadenosine => NH3 + 5'-S-Methyl-5'-thioinosine | EC 3.5.4.31; dG'0 -4.0 +/- 1.5 kcal/mol (dGPredictor); KEGG R09660; MetaCyc RXN-10035; Rhea 25025, 25026, 25027, 25028; also called 5-methylthioadenosine deaminase; MTA deaminase; S-methyl-5'-thioadenosine deaminase
rxn16715 | 8-oxoguanine aminohydrolase | H2O + H+ + 8-Oxoguanine => NH3 + Urate | EC 3.5.4.32; KEGG R09876; MetaCyc RXN-11455; Rhea 32067, 32068, 32069, 32070; also called 8-oxoguanine deaminase
rxn40086 | tRNA(adenine34) aminohydrolase | H2O + H+ + tRNA adenine <=> NH3 + tRNA hypoxanthine | EC 3.5.4.33; KEGG R10223
rxn42432 | unnamed reaction | H2O + H+ + 16S-rRNA-adenine1408 <=> NH3 + tRNA-Arg-inosine34 | EC 3.5.4.33, 3.5.4.34, 3.5.4.37; MetaCyc RXN-13992, RXN-13996, RXN-13997; also called ADAR1; ADAR2; bADAR1a; double-stranded RNA(adenine) aminohydrolase
rxn40090 | tRNA(Ala)-adenine37 aminohydrolase | H2O + H+ + tRNA adenine <=> NH3 + tRNA(Ala) hypoxanthine | EC 3.5.4.34; KEGG R10231
rxn40091 | tRNA(cytosine8) aminohydrolase | H2O + H+ + tRNA cytosine <=> NH3 + tRNA uridine | EC 3.5.4.35; KEGG R10232
rxn44621 | mRNA(cytosine6666) aminohydrolase | H2O + H+ + 16S-rRNA-cytidine1402 <=> NH3 + 16S-rRNA-uracil1498 | EC 3.5.4.35, 3.5.4.36; MetaCyc RXN-13994, RXN-13995; also called apoB mRNA editing complex; apoB mRNA-editing enzyme catalytic polypeptide 1 (catalytic component of an RNA-editing complex)
rxn45162 | single-stranded DNA(cytosine) aminohydrolase | H2O + H+ + DNA-Cytosines <=> NH3 + DNA-with-Uracils | EC 3.5.4.38; MetaCyc RXN-13993, RXN-22577
rxn20834 | GTP cyclohydrolase IV | H2O + GTP => PPi + Formate + H+ + 7,8-dihydroneopterin 2',3'-cyclic phosphate | EC 3.5.4.39; KEGG R10348; MetaCyc RXN-10063; Rhea 25860, 25861, 25862, 25863; also called GTP 7,8-8,9-dihydrolase (cyclizing, formate-releasing, diphosphate-releasing)
rxn40436 | 6-amino-6-deoxyfutalosine deaminase | H2O + H+ + 6-amino-6-deoxyfutalosine => NH3 + Futalosine | EC 3.5.4.40; dG'0 -3.3 +/- 0.5 kcal/mol (eQuilibrator); KEGG R10695; MetaCyc RXN-14910; Rhea 40075, 40076, 40077, 40078
rxn44560 | unnamed reaction | H2O + H+ + 5'-Deoxyadenosine => NH3 + 5'-deoxyinosine | EC 3.5.4.41; dG'0 -4.0 +/- 1.5 kcal/mol (dGPredictor); MetaCyc RXN-15568; Rhea 42892, 42893, 42894, 42895
rxn03846 | N-Isopropylammelide isopropylaminohydrolase | H2O + H+ + N-Isopropylammelide <=> Cyanuric acid + 2-Propanamine | EC 3.5.4.42, 3.5.99.4; KEGG R05560; MetaCyc R123-RXN; Rhea 23608, 23609, 23610, 23611; also called AtzC
rxn03845 | 4-(Ethylamino)-2-hydroxy-6-(isopropylamino)-1,3,5-triazine ethylaminohydrolase | Ethylamine + N-Isopropylammelide => H2O + H+ + Hydroxyatrazine | EC 3.5.4.43, 3.5.99.3; KEGG R05559; MetaCyc R122-RXN; Rhea 23092, 23093, 23094, 23095; also called 4-(Ethylamino)-2-hydroxy-6-(isopropylamino)-1,3,5-triazine; AtzB; hydroxyatrazine ethylaminohydrolase; hydroxydechloroatrazine ethylaminohydrolase
rxn16641 | R09800 | H2O + Ectoine => N-alpha-Acetyl-L-2,4-diaminobutyrate | EC 3.5.4.44; KEGG R09800; MetaCyc RXN-18397; Rhea 52304, 52305, 52306, 52307
rxn04778 | R06969 | H2O + H+ + Ammeline => NH3 + Ammelide | EC 3.5.4.45, 3.5.99.-; KEGG R06969; MetaCyc RXN-8016; Rhea 26201, 26202, 26203, 26204
rxn46927 | unnamed reaction | H2O + H+ + cAMP => NH3 + 3',5'-Cyclic IMP | EC 3.5.4.46; MetaCyc RXN-18398; Rhea 22908, 22909, 22910, 22911